Network: Regulation of GF-RTK-RAS-ERK signaling, ubiquitination of RTK by CBL
KEGG network element N01599, Homo sapiens
Type: Reference

## Definition
CBL -| RTK

## Steps
1) CBL inhibits RTK (EGFR, ERBB2, ERBB3, ERBB4, FGFR1, FGFR2, FGFR3, FGFR4, NGFR, NTRK1, NTRK2, INSR, IGF1R, PDGFRA, PDGFRB, CSF1R, KIT, FLT3, FLT1, FLT4, KDR, MET, TEK, EPHA2).

## Genes
* CBL; Cbl proto-oncogene (GeneID 867)
* EGFR; epidermal growth factor receptor (GeneID 1956)
* ERBB2; erb-b2 receptor tyrosine kinase 2 (GeneID 2064)
* ERBB3; erb-b2 receptor tyrosine kinase 3 (GeneID 2065)
* ERBB4; erb-b2 receptor tyrosine kinase 4 (GeneID 2066)
* FGFR1; fibroblast growth factor receptor 1 (GeneID 2260)
* FGFR2; fibroblast growth factor receptor 2 (GeneID 2263)
* FGFR3; fibroblast growth factor receptor 3 (GeneID 2261)
* FGFR4; fibroblast growth factor receptor 4 (GeneID 2264)
* NGFR; nerve growth factor receptor (GeneID 4804)
* NTRK1; neurotrophic receptor tyrosine kinase 1 (GeneID 4914)
* NTRK2; neurotrophic receptor tyrosine kinase 2 (GeneID 4915)
* INSR; insulin receptor (GeneID 3643)
* IGF1R; insulin like growth factor 1 receptor (GeneID 3480)
* PDGFRA; platelet derived growth factor receptor alpha (GeneID 5156)
* PDGFRB; platelet derived growth factor receptor beta (GeneID 5159)
* CSF1R; colony stimulating factor 1 receptor (GeneID 1436)
* KIT; KIT proto-oncogene, receptor tyrosine kinase (GeneID 3815)
* FLT3; fms related receptor tyrosine kinase 3 (GeneID 2322)
* FLT1; fms related receptor tyrosine kinase 1 (GeneID 2321)
* FLT4; fms related receptor tyrosine kinase 4 (GeneID 2324)
* KDR; kinase insert domain receptor (GeneID 3791)
* MET; MET proto-oncogene, receptor tyrosine kinase (GeneID 4233)
* TEK; TEK receptor tyrosine kinase (GeneID 7010)
* EPHA2; EPH receptor A2 (GeneID 1969)

## Network maps
* MAPK signaling (nt06526)

## References
* Pudewell S et al. Accessory proteins of the RAS-MAPK pathway: moving from the side line to the front line. Commun Biol 4:696 (2021) PMID:34103645
* Tartaglia M et al. The molecular genetics of RASopathies: An update on novel disease genes and new disorders. Am J Med Genet C Semin Med Genet 190:425-439 (2022) PMID:36394128
